MNXR133127: glyceraldehyde-3-phosphate dehydrogenase (phosphorylating)

Reaction: NADH (MNXM10) + 1-Phospho-D-glycerate (MNXM164044) = D-glyceraldehyde (MNXM435) + NAD(+) (MNXM8) + phosphate (MNXM9)
Not balanced or not checked.
EC numbers: 1.2.1.12 (glyceraldehyde-3-phosphate dehydrogenase (phosphorylating))

The same reaction in each source database:
- SABIO-RK 7014: Phosphate + NAD+ + D-Glyceraldehyde = NADH + H+ + 1-Phospho-D-glycerate
